SEC24C
Organism: Homo sapiens
Identifier: P53992
Protein name: Protein transport protein Sec24C

Regulation collected from pathway and interaction resources:
SAR1A (Small COPII coat GTPase SAR1A) activates SEC24C [SIGNOR; PMID 30605680]
Binding partners, no direction known: SEC23A [HINT, HPRD, IntAct, Lit-BM-17, SPIKE; PMID 10075675, 18692470, 33961781, 35271311, 17145710]; SEC23B [HINT, HPRD, IntAct, SPIKE; PMID 33961781, 35271311, 16189514, 31515488]

Intercellular roles and location: intracellular